EC 1.3.1.82: (-)-isopiperitenone reductase

Class: Oxidoreductases (EC 1.-.-.-) > Acting on the CH-CH group of donors (EC 1.3.-.-) > With NAD(+) or NADP(+) as acceptor (EC 1.3.1.-)
Reaction catalysed:
- (2R,5R)-isopulegone + NADP(+) = (6R)-isopiperitenone + NADPH + H(+)
Rhea reactions: (2R,5R)-isopulegone + NADP(+) = (6R)-isopiperitenone + NADPH + H(+) (RHEA:25649)
Comments:
- The reaction occurs in the opposite direction to that shown above.
- Participates in the menthol-biosynthesis pathway of Mentha plants.
- (+)-Pulegone, (+)-cis-isopulegone and (-)-menthone are not substrates.
- Has a preference for NADPH as the reductant, with NADH being a poor substitute.
- Highly regioselective for the reduction of the endocyclic 1,2-double bond, and is stereoselective, producing only the 1R-configured product.
Pathways recorded on its proteins:
- Secondary metabolite biosynthesis; terpenoid biosynthesis (1)

Swiss-Prot proteins (1 in 1 organisms):
- Mentha piperita (Peppermint) (Mentha aquatica x Mentha spicata): Q6WAU1
